6-Thioinosine 5'-monophosphate (cpd02832) in ModelSEED biochemistry

formula C10H10N4O7PS, charge -3, mass 363.0; SMILES O=P([O-])([O-])OC[C@H]1O[C@@H](n2cnc3c(=S)[n-]cnc32)[C@H](O)[C@@H]1O; InChIKey FAZPECJUTVAVHH-KQYNXXCUSA-K

Synonyms: 6-Thioinosine-5'-monophosphate; 6-mercaptopurine riboside 5'-monophosphate; 6-thio-IMP; 9-(5-Phospho-1-ribofuranosyl)-6-mercaptopurine

KEGG C04646; ChEBI 145875; BiGG 6tins5mp

Formed in:
- PRPP + Mercaptopurine <=> PPi + H+ + 6-Thioinosine 5'-monophosphate (rxn11765, EC 2.4.2.8)
- H2O + 6-Thioinosine-5'-triphosphate <=> PPi + 2 H+ + 6-Thioinosine 5'-monophosphate (rxn11771, EC 3.6.1.19)
- PRPP + Thiopurine <=> PPi + H+ + 6-Thioinosine 5'-monophosphate (rxn39891)
- 10-Formyldihydrofolate + 5-amino-1-(5-phospho-D-ribosyl)imidazole-4-thiocarboxamide <=> H2O + H+ + Dihydrofolate + 6-Thioinosine 5'-monophosphate (rxn55307)
Consumed in:
- S-Adenosyl-L-methionine + 6-Thioinosine 5'-monophosphate <=> S-Adenosyl-homocysteine + 6-Methylthioinosine-5'-monophosphate (rxn11767, EC 2.1.1.67)
- H2O + NAD + 6-Thioinosine 5'-monophosphate <=> NADH + 6-Thioxanthine 5'-monophosphate (rxn11768, EC 1.1.1.205)
- 6-Thioinosine 5'-monophosphate => 6-Thioinosine-5'-diphosphate (rxn11769, EC 2.7.4.-)
- ATP + H+ + 6-Thioinosine 5'-monophosphate <=> ADP + 6-Thioinosine-5'-diphosphate (rxn12025, EC 2.7.4.-)